MNXR118477: reaction in the MetaNetX namespace

Reaction: UDP + kaempferol 3-O-gentiobioside-7-O-rhamnoside + H(+) = UDP-beta-L-rhamnose + kaempferol 3-beta-gentiobioside
Mass and charge balanced.
Compounds:
- UDP (MNXM1102128; chebi:58223), C9H11N2O12P2, charge -3, SMILES O=C1C=CN([C@@H]2O[C@H](COP(=O)([O-])OP(=O)([O-])[O-])[C@@H](O)[C@H]2O)C(=O)N1
- kaempferol 3-O-gentiobioside-7-O-rhamnoside (MNXM1370396; chebi:133218), C33H40O20, charge 0, SMILES C[C@@H]1O[C@@H](OC2=CC3=C(C(=O)C(O[C@@H]4O[C@H](CO[C@@H]5O[C@H](CO)[C@@H](O)[C@H](O)[C@H]5O)[C@@H](O)[C@H](O)[C@H]4O)=C(C4=CC=C(O)C=C4)O3)C(O)=C2)[C@H](O)[C@H](O)[C@H]1O
- H(+) (MNXM1; mnx:PROTON), H, charge 1, SMILES [H+]
- UDP-beta-L-rhamnose (MNXM1104675; chebi:83836), C15H22N2O16P2, charge -2, SMILES C[C@@H]1O[C@H](OP(=O)([O-])OP(=O)([O-])OC[C@H]2O[C@@H](N3C=CC(=O)NC3=O)[C@H](O)[C@@H]2O)[C@H](O)[C@H](O)[C@H]1O
- kaempferol 3-beta-gentiobioside (MNXM738503; chebi:136785), C27H30O16, charge 0, SMILES O=C1C(O[C@@H]2O[C@H](CO[C@@H]3O[C@H](CO)[C@@H](O)[C@H](O)[C@H]3O)[C@@H](O)[C@H](O)[C@H]2O)=C(C2=CC=C(O)C=C2)OC2=C1C(O)=CC(O)=C2
EC numbers: 2.4.1

The same reaction in each source database:
- MetaCyc RXN-14008: UDP-beta-L-rhamnose + kaempferol 3-O-beta-gentiobioside => kaempferol-3-O-beta-gentiobioside-7-O-alpha-L-rhamnoside + UDP + H+
- ModelSEED rxn45264: H+ + UDP-L-rhamnose + kaempferol 3-O-beta-gentiobioside = UDP + kaempferol-3-O-[glucopyranosyl(1-6)glucopyranoside]-7-O-rhamnopyranoside
